microRNA: hsa-miR-1238-3p
Species: Homo sapiens
Database: miRTarBase
Content: experimentally tested microRNA to target interactions; genes are those of the organism named

Repressed targets with strong evidence (2):
- FMN2 (formin 2): Immunohistochemistry (IHC), Luciferase reporter assay, Microarray, qRT-PCR, Western blotting (site GCAACUACAUGAAUGGAGGAAAU); PMID 32526477
- LHX2 (LIM homeobox 2): Immunohistochemistry (IHC), Luciferase reporter assay, Microarray, qRT-PCR, Western blotting (site UGCAGCGGUGUGGACCGAGGAAC); PMID 32526477

Weak evidence from HITS-CLIP, PMID 19536157 (27):
ARHGEF37 C8A CNOT6 ENPP5 FAM13B GRAMD1B GRIK3 HIF1AN HMBOX1 LDLRAD4 MMP2 MPPED1 MT1A NLGN1 PPP1R3E PTPRC RANGAP1 SCOC SLC43A1 SPA17 TARDBP TAS2R4 TLCD2 WNT4 ZNF470
ZNF724 ZSWIM9

Weak evidence from HITS-CLIP, PMID 23313552 (6):
- MBNL1 (muscleblind like splicing regulator 1)
- PLEKHS1 (pleckstrin homology domain containing S1)
- RSBN1 (round spermatid basic protein 1)
- TMEM127 (transmembrane protein 127)
- ENTREP3 (endosomal transmembrane epsin interactor 3)
- NFYA (nuclear transcription factor Y subunit alpha)

Weak evidence from HITS-CLIP, PMID 23824327 (74):
SLIT1 FRMD6 APOL6 SLC43A2 SRCIN1 PABPN1 RBMS3 GRID1 ELP2 DCAF7 MRM3 SLC22A6 CD55 PCNT DNAJA1 TXLNB PPP4R2 ARID3A CELSR2 GNG12 PLXNA3 GPC5 CBX6 OTUD7A APP
BUD23 MACROD2 LRRC57 PTGDR2 FAM167B WASF2 ZSCAN16 DSTYK CAV1 SLFN12 CSNK1G2 SZRD1 TGFBR3 SLC7A14 TNRC6C ATXN3 RYK GPR55 ATP2B3 STC2 DHTKD1 RUNX1T1 PAIP2B PDLIM3 C4orf36
PHF3 SNAI2 CLMP A1CF BCL2L2-PABPN1 TENM3 DYM ID4 RAB13 ZNF286A ATP6AP1L DNAJB2 SERTAD4 MYOCD ATXN3L MYPN TNS3 SNAPC3 ADAMTS5 HOXA9 C1orf21 SMAD6 DENND5B CCDC85C

Weak evidence from PAR-CLIP, PMID 20371350 (5):
EIF4A1 JAML NRBF2 RNF152 ZNF107

Weak evidence from PAR-CLIP, PMID 21572407 (1):
- ZNF844 (zinc finger protein 844)

Weak evidence from PAR-CLIP, PMID 22012620 (10):
SPIC, MID1, SCML2, GABRA5, TBL1XR1, TXLNG, CALHM5, TFIP11, DPYSL2, CSGALNACT1

Weak evidence from PAR-CLIP, PMID 22291592 (1):
ARF6

Weak evidence from PAR-CLIP, PMID 23446348 (2):
- ADRM1 (ADRM1 26S proteasome ubiquitin receptor)
- MCAM (melanoma cell adhesion molecule)

Weak evidence from PAR-CLIP, PMID 23592263 (7):
- ADM (adrenomedullin)
- ARPP19 (cAMP regulated phosphoprotein 19)
- ENDOD1 (endonuclease domain containing 1)
- FAM13C (family with sequence similarity 13 member C)
- PLCXD3 (phosphatidylinositol specific phospholipase C X domain containing 3)
- RDH10 (retinol dehydrogenase 10)
- TMTC1 (transmembrane O-mannosyltransferase targeting cadherins 1)

Weak evidence from PAR-CLIP, PMID 24398324 (1):
MAT2A

Weak evidence from PAR-CLIP, PMID 27292025 (1):
CAMK2N1
